Putative mechanisms involving ET-1 system whereby MPs released under VEGFi treatment causes endothelial cell dysfunction
Microparticles from vascular endothelial growth factor pathway inhibitor-treated cancer patients mediate endothelial cell injury. Karla B Neves, et al. Cardiovasc Res. 2019 Apr 15;115(5):978-988. PMC6452312, F7

Putative mechanisms involving ET-1 system whereby MPs released under VEGFi treatment causes endothelial cell dysfunction. VEGF/VEGFR inhibition causes an increase in ECMPs release which suggests an endothelial injury. In addition to carry ET-1, MPs induce endothelial cells damage by increasing ET-1 production, inflammation and ROS production through ETA and ETB activation but also by down-regulating eNOS/NO signalling. The dysregulation of endothelial cell function induced by MPs may induce vascular tone alterations and endothelial dysfunction, and may explain, at least partially, molecular mechanisms underlying VEGFi-associated hypertension.

Automatic matches of the figure's words to Homo sapiens gene names (unchecked): EDN1, VEGFD, NOS3, VEGFB, PGF, VEGFA, FLT4, VEGFC, FLT1, KDR
